Category: DNA Binding;DNA-Binding: sequence-specific;Other;TF Gene
Organism: Homo sapiens
Source: Lambert2018, tfcat annot

Members (4):
KLF12, MAFG, POU6F1, ZBTB16